L-methionine biosynthesis via de novo pathway in Teredinibacter turnerae (strain ATCC 39867 / T7901)

Class: Amino-acid biosynthesis

Sub-pathway: O-succinyl-L-homoserine from L-homoserine
Step 1 of 1: Homoserine O-succinyltransferase, gene metXS (TERTU_0219), UniProt C5BLJ8, EC 2.3.1.46
  L-homoserine + succinyl-CoA = O-succinyl-L-homoserine + CoA [RHEA:22008]
  Location: Cytoplasm
  Evidence for the pathway: by sequence model
